MNXR109800: trans-ferulate:CoASH ligase (ATP-hydrolysing)

Reaction: Products of ATP breakdown + (E)-feruloyl-CoA = ATP + (E)-ferulate + CoA
Not balanced or not checked.
EC numbers: 6.2.1.34 (trans-feruloyl-CoA synthase)

The same reaction in each source database:
- KEGG R05744 (trans-ferulate:CoASH ligase (ATP-hydrolysing)): Ferulate + CoA + ATP <=> Feruloyl-CoA + Products of ATP breakdown
- ModelSEED rxn06959 (trans-ferulate:CoASH ligase (ATP-hydrolysing); R05744): ATP + CoA + Ferulate = Feruloyl-CoA + Products of ATP breakdown
